MNXR207121: reaction in the MetaNetX namespace

Reaction: NADH + H(+) + Vanillylmandelic acid = 3-methoxy-4-hydroxyphenylglycolaldehyde + NAD(+) + H2O
Mass and charge balanced.
Compounds:
- NADH (MNXM10; chebi:57945), C21H27N7O14P2, charge -2, SMILES NC(=O)C1=CN([C@@H]2O[C@H](COP(=O)([O-])OP(=O)([O-])OC[C@H]3O[C@@H](N4C=NC5=C4N=CN=C5N)[C@H](O)[C@@H]3O)[C@@H](O)[C@H]2O)C=CC1
- H(+) (MNXM1; mnx:PROTON), H, charge 1, SMILES [H+]
- Vanillylmandelic acid (MNXM730642; hmdb:HMDB0000291), C9H10O5, charge 0, SMILES COC1=C(O)C=CC([C@H](O)C(=O)O)=C1
- 3-methoxy-4-hydroxyphenylglycolaldehyde (MNXM730543; metacycM:CPD-11876), C9H10O4, charge 0, SMILES COC1=C(O)C=CC([C@@H](O)C=O)=C1
- NAD(+) (MNXM8; chebi:57540), C21H26N7O14P2, charge -1, SMILES NC(=O)C1=CC=C[N+]([C@@H]2O[C@H](COP(=O)([O-])OP(=O)([O-])OC[C@H]3O[C@@H](N4C=NC5=C4N=CN=C5N)[C@H](O)[C@@H]3O)[C@@H](O)[C@H]2O)=C1
- H2O (WATER; mnx:WATER), H2O, charge 0, SMILES [H]O[H]

The same reaction in each source database:
- VMH 3MOX4HOXPGALDOX: Water + Nicotinamide adenine dinucleotide + 3-Methoxy-4-hydroxyphenylglycolaldehyde => 2 h + Nicotinamide adenine dinucleotide - reduced + 3-Methoxy-4-hydroxymandelate
- VMH r0756: Water + Nicotinamide adenine dinucleotide + 3-Methoxy-4-hydroxyphenylglycolaldehyde => 2 h + Nicotinamide adenine dinucleotide - reduced + 3-Methoxy-4-hydroxymandelate
